Organism: Homo sapiens
Source: UniProt keyword, keyword

Members (139):
1. AARS1, ABHD12, ACOX1, AIFM1, AP1S1, APOA1, ATL1, ATL3, ATP11A, ATP1A1, ATP7A, BAG3, BSCL2, CADM3, CCT5, CFAP276, CNTNAP1, COA7, COQ7, COX6A1, CTDP1, DCAF8, DCTN1, DGUOK, DHTKD1, DHX16, DIAPH3, DMXL2, DNAJB2, DNAJC3, DNM2, DNMT1, DST, DYNC1H1, EGR2, ELP1, EMILIN1, FBLN5, FBXO38, FDXR, FGD4, FIG4, FLVCR1, GAN, GARS1, GBE1, GBF1, GDAP1, GJB1, GNB4
2. HARS1, HINT1, HK1, HSPB1, HSPB3, HSPB8, IARS2, IGHMBP2, INF2, ITPR3, JAG1, KARS1, KIF1A, KIF1B, KLC2, LITAF, LMNA, LRSAM1, MARS1, MCM3AP, MED25, MFN2, MME, MORC2, MPV17, MPZ, MT-ATP6, MTMR2, MYH14, NAGLU, NDRG1, NEFH, NEFL, NEMF, NGF, NUDT2, OTOF, PDK3, PDXK, PLEKHG5, PMP2, PMP22, POLG, POLR3B, PRDM12, PRICKLE2, PRPS1, PRX, PSMC3, RAB7A
3. REEP1, RETREG1, RFC1, RPIA, RRM2B, RTN2, SBF1, SBF2, SCN11A, SH3TC2, SIGMAR1, SLC12A6, SLC25A19, SLC25A46, SLC5A6, SLC5A7, SNAP29, SORD, SPG11, SPTAN1, SPTBN4, SPTLC1, SPTLC2, SURF1, TECPR2, TFG, TMEM43, TRIM2, TRPV4, TTR, TWNK, TYMP, UQCRC1, VCP, VRK1, VWA1, WARS1, WNK1, YARS1

Category: Neuropathy